# teglicar
Type: synthetic organic

Targets:
- carnitine palmitoyltransferase 1A [Cpt1a] (inhibitor, inhibition; pIC50 6.0; rat)
- carnitine palmitoyltransferase 1B [Cpt1b] (inhibitor, inhibition; pIC50 4.4; rat)
- carnitine palmitoyltransferase 2 [Cpt2] (inhibitor, inhibition; pIC50 6.6; rat; PMID 16615913)